Zinc
Sparus aurata, Comparative Toxicogenomics Database, MeSH D015032

Zinc results in increased expression of mRNA:
- GSR, MT (PMID 21473932)
